Spermidine biosynthesis in Buchnera aphidicola subsp. Acyrthosiphon pisum (strain Tuc7)

Class: Amine and polyamine biosynthesis

Sub-pathway: spermidine from putrescine
Step 1 of 1: Polyamine aminopropyltransferase, gene speE (BUAPTUC7_208), UniProt B8D7B3, EC 2.5.1.16
  S-adenosyl 3-(methylsulfanyl)propylamine + putrescine = S-methyl-5'-thioadenosine + spermidine + H(+) [RHEA:12721]
  Location: Cytoplasm
  Function: Catalyzes the irreversible transfer of a propylamine group from the amino donor S-adenosylmethioninamine (decarboxy-AdoMet) to putrescine (1,4-diaminobutane) to yield spermidine.
  Evidence for the pathway: by sequence model
